Organism: Homo sapiens

Regulation collected from pathway and interaction resources:
Signalling regulators without a cited paper, each activates [this gene product]: VEGFA [Wang]

Intercellular roles and location: ecm, intracellular

Target: PHOSPHO1
Identifier: Q8TCT1
Protein name: Phosphoethanolamine/phosphocholine phosphatase